Organism: Pseudomonas aeruginosa (strain ATCC 15692 / DSM 22644 / CIP 104116 / JCM 14847 / LMG 12228 / 1C / PRS 101 / PAO1)

Sub-pathway: glycine from L-serine
Step 1 of 1: Serine hydroxymethyltransferase 1, gene glyA1 (PA5415), UniProt Q9HTE9, EC 2.1.2.1
  (6R)-5,10-methylene-5,6,7,8-tetrahydrofolate + glycine + H2O = (6S)-5,6,7,8-tetrahydrofolate + L-serine [RHEA:15481]
  Cofactors: pyridoxal 5'-phosphate
  Location: Cytoplasm
  Function: Catalyzes the reversible interconversion of serine and glycine with tetrahydrofolate (THF) serving as the one-carbon carrier. This reaction serves as the major source of one-carbon groups required for the biosynthesis of purines, thymidylate, methionine, and other important biomolecules. Also exhibits THF-independent aldolase activity toward beta-hydroxyamino acids, producing glycine and aldehydes, via a retro-aldol mechanism.
  Evidence for the pathway: by sequence model
Step 1 of 1: Serine hydroxymethyltransferase 2, gene glyA2 (PA2444), UniProt Q9I138, EC 2.1.2.1
  (6R)-5,10-methylene-5,6,7,8-tetrahydrofolate + glycine + H2O = (6S)-5,6,7,8-tetrahydrofolate + L-serine [RHEA:15481]
  Cofactors: pyridoxal 5'-phosphate
  Location: Cytoplasm
  Function: Catalyzes the reversible interconversion of serine and glycine with tetrahydrofolate (THF) serving as the one-carbon carrier. This reaction serves as the major source of one-carbon groups required for the biosynthesis of purines, thymidylate, methionine, and other important biomolecules. Also exhibits THF-independent aldolase activity toward beta-hydroxyamino acids, producing glycine and aldehydes, via a retro-aldol mechanism.
  Evidence for the pathway: by sequence model
Step 1 of 1: Serine hydroxymethyltransferase 3, gene glyA3 (PA4602), UniProt Q9HVI7, EC 2.1.2.1
  (6R)-5,10-methylene-5,6,7,8-tetrahydrofolate + glycine + H2O = (6S)-5,6,7,8-tetrahydrofolate + L-serine [RHEA:15481]
  Cofactors: pyridoxal 5'-phosphate
  Location: Cytoplasm
  Evidence for the pathway: by sequence model

Pathway: glycine biosynthesis (amino-acid biosynthesis) in Pseudomonas aeruginosa (strain ATCC 15692 / DSM 22644 / CIP 104116 / JCM 14847 / LMG 12228 / 1C / PRS 101 / PAO1).
